Gene cluster studied by experiment.
Organism: Bacteroidaceae bacterium
Genome: JABUTP010000015.1, 7177-23063
Loci: HUJ91_01905-HUJ91_01950
Evidence: enzyme activity assay, NMR
PMID: 35110564

Genes in order:

HUJ91_01905, 1-1787 (-): CAZyme, GH2
HUJ91_01910, 1848-2548 (-): hypothetical protein
HUJ91_01915, 2569-4077 (-): CAZyme, GH173
HUJ91_01920, 4089-6485 (-): CAZyme, GH2
HUJ91_01925, 6524-7738 (-): CAZyme, GH5_57
HUJ91_01930, 7811-9148 (-): BACON domain-containing protein
HUJ91_01935, 9182-11077 (-): RagB/SusD family nutrient uptake outer membrane protein
HUJ91_01940, 11090-13972 (-): transporter, TC 1.B.14.6.1
HUJ91_01945, 13998-14173 (-): hypothetical protein
HUJ91_01950, 14183-15887 (-): CAZyme, GH78

Name of this entry: pectic polysaccharide degradation locus of Bacteroidaceae bacterium (PUL0681).